penthiopyrad
Danio rerio, Comparative Toxicogenomics Database, MeSH C539106

Penthiopyrad affects the expression of mRNA:
- atp5f1a, cyp26a1, gata4, insra, ndufs4, ngfb, nkx2-5, sdha, uqcrc2b (PMID 36347316)

Penthiopyrad results in decreased expression of mRNA:
- atp2a2a, bmp2b, cox5ab, sirt4, xdh (PMID 36347316)

Effects on cell and tissue processes:
- penthiopyrad affects developmental process, in Embryo, Nonmammalian (PMID 36347316)
- penthiopyrad affects hatching, in Embryo, Nonmammalian (PMID 36347316)
- penthiopyrad results in increased negative regulation of heart rate, in Embryo, Nonmammalian, Heart (PMID 36347316)
- penthiopyrad affects voluntary musculoskeletal movement, in Embryo, Nonmammalian, Tail (PMID 36347316)
